Upf3b gene regulates neural progenitor cell behaviour and neuronal outgrowth (mouse)
GO-CAM causal activity model. Organism: Mus musculus.

Activities in causal order:
1. activity of Upf3b [mutant phenotype: PMID 23821644]
   is causally upstream of or within step 2 (nuclear-transcribed mRNA catabolic process, nonsense-mediated decay) [mutant phenotype: PMID 23821644]

2. nuclear-transcribed mRNA catabolic process, nonsense-mediated decay
   occurs in: cytoplasm (part of neural progenitor cell) [PMID 23821644]
   is causally upstream of step 3 (positive regulation of neuron differentiation) [mutant phenotype: PMID 23821644]

3. positive regulation of neuron differentiation
   occurs in: neural progenitor cell [PMID 23821644]
   is causally upstream of brain development [mutant phenotype: PMID 23821644]

4. activity of Upf3b [direct assay: PMID 23821644]
   is causally upstream of or within step 5 (nuclear-transcribed mRNA catabolic process, nonsense-mediated decay) [direct assay: PMID 23821644]

5. nuclear-transcribed mRNA catabolic process, nonsense-mediated decay
   occurs in: cytoplasm (part of hippocampal neuron) [PMID 23821644]
   is causally upstream of step 6 (neuron projection development) [mutant phenotype: PMID 23821644]

6. neuron projection development
   occurs in: hippocampal neuron [PMID 23821644]
   is causally upstream of brain development [mutant phenotype: PMID 23821644]
Other statements:
- Stau1 (located in neuron projection (part of hippocampal neuron (part of CA2 pyramidal cell layer))) [direct assay: PMID 23821644]
- Upf3a (located in neuron projection (part of hippocampal neuron (part of CA2 pyramidal cell layer))) [direct assay: PMID 23821644]
- Upf3b (located in neuronal cell body (part of hippocampal neuron (part of CA2 pyramidal cell layer))) [direct assay: PMID 23821644]
- Upf3b (located in nucleus (part of hippocampal neuron (part of CA2 pyramidal cell layer))) [direct assay: PMID 23821644]
- Upf3b (located in nucleus (part of neural progenitor cell)) [direct assay: PMID 23821644]

Gene products: Stau1, Upf3a, Upf3b